Genetic Epidemiology of Joint Shape and the Development of Osteoarthritis
The Genetic Epidemiology of Joint Shape and the Development of Osteoarthritis. J. Mark Wilkinson, et al. Calcif Tissue Int. 2021;109(3):257-276. PMC8403114, F2

Spatial expression patterns (a) and principal signaling pathways (b) in synovial joint development. The expression domains of critical signalling pathway components are regionally restricted during development of synovial joints. AC articular cartilage, IZ interzone, JC joint capsule.Reproduced from Salva et al. [], with permission

Possible Homo sapiens genes, matched automatically to the figure's text: IHH, SCX, SOX9
Possible Mus musculus genes, matched automatically to the figure's text: ac, Ihh, Gdf5, Scx, Sox9
